creatine-phosphate biosynthesis

Organism: Homo sapiens
Source: HumanCyc (Pathway Commons 12) PWY-6158

General Background creatine (see pathway glycine degradation (creatine biosynthesis)) is reversibly phosphorylated by creatine kinase to create a cellular pool of creatine-phosphate (phosphocreatine, phosphoryl-creatine). This pool stores high energy phosphate for the replenishment of ATP during periods of high, or fluctuating energy demand in cells and tissues. Creatine kinase therefore plays an important role in energy homeostasis of cells such as muscle cells, that have intermittent, high energy requirements. Phosphagen kinase systems such as this are found in the tissues of most vertebrates (reviewed in (PMID 5071177, 10893433)). A variety of creatine kinase assays exist, due to their use as clinical indicators of myocardial and skeletal muscle disorders and as a marker for myocardial infarction (reviewed in (PMID 15804623)). About This Pathway In fast-twitch skeletal muscle cells a cytosolic pool of creatine-phosphate is available to immediately regenerate ATP that is needed during bursts of activity. However, in tissues and cells such as slow-twitch skeletal muscle, heart and spermatozoa, a continuous delivery of high-energy phosphate to sites of ATP use is necessary. A buffer model for the former example and a transport (shuttle) model for the latter examples have been proposed for creatine kinase function. However, these models are not static and the creatine kinase system appears to be highly flexible and adaptable to the requirements of a given tissue. Reviewed in (PMID 10893433). Both cytosolic and mitochondrial isoforms of creatine kinase participate in this important cellular high energy phosphate buffering and high energy phosphate transport system. The cytosolic isoforms are dimers and the mitochondrial isoforms are octamers that can dissociate into dimers. Creatine kinase is often localized at cellular sites of ATP generation where it creates a pool of creatine-phosphate, or at sites of ATP consumption where it uses creatine-phosphate to restore the balance of ATP and ADP (in (PMID 11154064)). creatine-phosphate can undergo spontaneous conversion directly to creatinine, or to cpd-10788, which can then spontaneously convert to creatinine. creatinine is normally excreted in the urine. Reviewed in (PMID 10893433).
Evidence (PubMed): 10893433

Steps:

Step 1. creatine + ATP ↔ creatine-phosphate + ADP + H+
ATP + creatine <=> creatine-phosphate + ADP + H+
Compartment: cytosol
Catalyst: Mib-CK (CKMT2) [mitochondrion] | M-CK (CKM) | uMtCK with cofactor Mg2+ | sMtCK with cofactor Mg2+ | MM with cofactor Mg2+ | MB with cofactor Mg2+ | B-CK (CKB) [cytoplasm] | BB with cofactor Mg2+; inhibited by 4-hydroxy-2-nonenal (EC 2.7.3.2)
This enzyme catalyzes the reversible transfer of the γ-phosphoryl group of ATP to creatine to produce ADP and creatine-phosphate. The Km for creatine-phosphate for the native, partially purified enzyme from normal human brain was 1.07 mM (PMID 10674997). For the recombinant enzyme expressed in Escherichai coli, kinetic constants were determined in the forward reaction (creatine-phosphate) at pH 8, and in the reverse reaction (ATP synthesis) at pH 7. The ubiquitous and sarcomeric isozymes showed a different pH dependency on enzymatic activity in a pH stat assay. They both showed substrate synergy, especially in the forward reaction (PMID 11154064).
This enzyme catalyzes the reversible transfer of the γ-phosphoryl group of ATP to creatine to produce ADP and creatine-phosphate. The Km for creatine-phosphate for the native, partially purified enzyme from normal human cardiac muscle was 1.19 mM (PMID 10674997). For the recombinant enzyme expressed in Escherichai coli, kinetic constants were determined in the forward reaction (creatine-phosphate synthesis) at pH 8, and in the reverse reaction (ATP synthesis) at pH 7. The ubiquitous and sarcomeric isozymes showed a different pH dependency on enzymatic activity in a pH stat assay. They both showed substrate synergy, especially in the forward reaction (PMID 11154064).
This enzyme catalyzes the reversible transfer of the γ-phosphoryl group of ATP to creatine to produce ADP and creatine-phosphate. Kinetic constants in the forward (pH 9.0, saturating ATP) and reverse (pH 7.0, saturating ADP) directions for the recombinant, cytosolic, muscle isoform expressed in Escherichia coli are shown here (PMID 11570870).
This enzyme catalyzes the reversible transfer of the γ-phosphoryl group of ATP to creatine to produce ADP and creatine-phosphate. Normal, enzymatically active heterodimeric MB isozyme was prepared from purified muscle and brain component polypeptide chains and analyzed using steady state kinetics (PMID 7410371). Partially purified MM, BB and MB isoforms were anlayzed kinetically. The MB isoform showed intermediate values between the MM and BB isoforms in velocity versus substrate response using a luciferase-based assay system (PMID 4524644).
This enzyme catalyzes the reversible transfer of the γ-phosphoryl group of ATP to creatine to produce ADP and creatine-phosphate. Purified, recombinant, His-tagged enzyme overexpressed in COS-7 cells was assayed for activity in the reverse direction (ATP synthesis) (PMID 10854850). Purified, recombinant enzyme expressed in Escherichia coli was assayed in the forward direction (PMID 10882173).
Where:
  uMtCK = complex of 8 MIA-CK (CKMT1A)
  sMtCK = complex of 8 Mib-CK (CKMT2)
  MM = complex of 2 M-CK (CKM)
  MB = complex of M-CK (CKM), B-CK (CKB)
  BB = complex of 2 B-CK (CKB)
  4-hydroxy-2-nonenal = 4-hydroxynon-2-enal
Evidence (PubMed): 10674997, 11154064, 9152853, 11570870, 4524644, 10882173, 7410371, 10854850

Members (4): CKB, CKM, CKMT1A, CKMT2